Reaction: 5-(2'-Formylethyl)-4,6-dihydroxypicolinate + NAD+ + H2O <=> 5-(2'-Carboxyethyl)-4,6-dihydroxypicolinate + NADH + H+
KEGG reaction R04916

Equation
5-(2'-Formylethyl)-4,6-dihydroxypicolinate + NAD+ + H2O <=> 5-(2'-Carboxyethyl)-4,6-dihydroxypicolinate + NADH + H+

Compounds
* H2O (C00001, H2O)
* NAD+ (C00003, C21H28N7O14P2)
* NADH (C00004, C21H29N7O14P2)
* H+ (C00080, H)
* 5-(2'-Formylethyl)-4,6-dihydroxypicolinate (C05654, C9H9NO5)
* 5-(2'-Carboxyethyl)-4,6-dihydroxypicolinate (C05655, C9H9NO6)

Substrate-product pairs
* NAD+ / NADH (RC00001)
* 5-(2'-Formylethyl)-4,6-dihydroxypicolinate / 5-(2'-Carboxyethyl)-4,6-dihydroxypicolinate (RC00080)

Pathways
* Tryptophan metabolism (map00380)

Enzymes
* (EC 1.2.1.-)

Comment
* see R04917 (NADPH)
